dioxybenzone
Rattus norvegicus, Comparative Toxicogenomics Database, MeSH C004839

Dioxybenzone binds to protein:
- Afp (PMID 23013281)
